Reaction: H2O + Monoamide of a dicarboxylic acid <-> NH3 + Dicarboxylate (SABIO-RK)
Pathways: Nitrogen metabolism
KEGG Reaction: R03804